Organism: Homo sapiens
Source: CORUM
Cell line: human vascular smooth muscle cells
Purification: coimmunoprecipitation
Reference: PMID 28862946

Subunits (2):
- ACKR3 (atypical chemokine receptor 3): Atypical chemokine receptor 3
- ADRA1B (adrenoceptor alpha 1B): Alpha-1B adrenergic receptor

Complex: ACKR3-ADRA1B complex
Functions: G protein-coupled receptor signaling pathway; adrenergic receptor signaling pathway
